Glycerophospholipid metabolism in Homo sapiens
Subsystem of Recon 2, a genome-scale metabolic model of Homo sapiens, version 2.04. It holds 74 reactions and 77 genes.

1. Acetylcholinesterase, EC 3.1.1.7
   H2O + acetylcholine → H+ + acetate + Choline  (extracellular space)
   Genes: (ACHE) or (ACHE)
   Evidence: PMID 11283752, 1517212

2. alkyl glycerol phosphate reductase
   H+ + NADPH + 1-alkyldihydroxyacetone phosphate → NADP+ + O-alkylglycerone phosphate(2-)  (cytosol)
   Note: takes place on outer peroxisomal membrane NJ

3. alkyl glycerol phosphate acyltransferase
   H+ + O-alkylglycerone phosphate(2-) + R total 2 position → H2O + 1-alkyl 2-acylglycerol 3-phosphate  (cytosol)

4. alkyl glycerol phosphate hydrolase
   H2O + 1-alkyl 2-acylglycerol 3-phosphate → phosphate + 1-alkyl 2-acylglycerol  (cytosol)

5. alkyl acylglycerol phosphocholine transferase
   1-alkyl 2-acylglycerol + CDPcholine → H2O + H+ + 1-alkyl 2-acylglycerol 3-phosphocholine + CMP  (cytosol)

6. phospholipase A2
   H2O + 1-alkyl 2-acylglycerol 3-phosphocholine → H+ + R total 2 position + 1-alkyl 2-lysoglycerol 3-phosphocholine  (cytosol)
   Note: paf synthesis pathway NJ

7. alkyl glycerol phosphocholine acetyl transferase
   Acetyl-CoA + 1-alkyl 2-lysoglycerol 3-phosphocholine → CoA + 1-alkyl 2-acteylglycerol 3-phosphocholine  (cytosol)

8. Platelet-activating factor acetylhydrolase, EC 3.1.1.47
   H2O + 1-alkyl 2-acteylglycerol 3-phosphocholine → H+ + acetate + 1-alkyl 2-lysoglycerol 3-phosphocholine  (cytosol)
   Genes: (PAFAH2) or (PAFAH1B2 and PAFAH1B3) or (PAFAH1B2 and PAFAH1B3 and PAFAH1B1)
   Evidence: PMID 7669037, 8028668, 8955149

9. RE3378
   H2O + 1-alkyl 2-lysoglycerol 3-phosphocholine → Choline + 1-alkyl-sn-glycerol 3-phosphate(1-)  (cytosol) Closed in the default model.

10. RE3039
   Acetyl-CoA + 1-alkyl-sn-glycerol 3-phosphate(1-) ⇌ CoA + 1-alkyl-2-acetyl-sn-glycerol 3-phosphate(2-)  (cytosol)

11. RE3045, EC 3.1.3.59
   H2O + 1-alkyl-2-acetyl-sn-glycerol 3-phosphate(2-) ⇌ phosphate + 1-Alkyl-2-acetyl-sn-glycerol  (cytosol)
   Evidence: PMID 8786821

12. Choline O-acetyltransferase, EC 2.3.1.6
   Acetyl-CoA + Choline ⇌ CoA + acetylcholine  (cytosol)
   Genes: (CHAT) or (CHAT) or (CHAT) or (CHAT)
   Evidence: PMID 10861222
   Note: rev by uniprot NJ

13. Choline kinase, EC 2.7.1.32
   ATP + Choline → ADP + H+ + choline phosphate(1-)  (cytosol)
   Genes: (CHKB) or (CHKA) or (CHKB) or (CHKA)

14. choline phosphate phosphatase, EC 2.7.7.15
   H2O + choline phosphate(1-) → phosphate + Choline  (cytosol)
   Genes: PHOSPHO1
   Evidence: PMID 15175005
   Note: no high energy phosphate compounds found associated w/ rxn NJ

15. Phosphatidylserine synthase homo sapiens, EC 2.7.8.8
   L-serine + Phosphatidylcholine ⇌ Choline + phosphatidylserine  (cytosol)
   Genes: PTDSS1
   Note: phosphatidylcholine as substrate NJ

16. Phosphatidylserine synthase homo sapiens, EC 2.7.8.8
   L-serine + phosphatidylethanolamine ⇌ Ethanolamine + phosphatidylserine  (cytosol)
   Genes: PTDSS2
   Note: phosphatidylethanolamine version as substrate NJ

17. Ethanolamine kinase, EC 2.7.1.82
   ATP + Ethanolamine → ADP + H+ + O-phosphonatoethanaminium(1-)  (cytosol)
   Genes: (CHKA) or (ETNK1) or (CHKA) or (ETNK2) or (CHKB)

18. ethanolamine phosphate phosphatase, EC 3.1.3.75
   H2O + O-phosphonatoethanaminium(1-) → phosphate + Ethanolamine  (cytosol)
   Genes: PHOSPHO1
   Evidence: PMID 15175005
   Note: no high energy phosphate compounds found associated w/ rxn NJ

19. phosphoethanolamine cytidyltransferase, EC 2.7.7.14
   H+ + CTP + O-phosphonatoethanaminium(1-) → Diphosphate + CDP-ethanolamine(1-)  (cytosol)
   Genes: PCYT2

20. alkyl acylglycerol phosphoethanolamine transferase
   H+ + 1-alkyl 2-acylglycerol + CDP-ethanolamine(1-) → H2O + CMP + 1-alkyl 2-acylglycerol 3-phosphoethanolamine  (cytosol)
   Note: see Harper's Biochemistry 'Metabolism of Acylglycerols and Sphingolipids' chapter currently charge imbalanced (+2) - charging of individual molecules consistent w/ known info at pH 7.4 NJ

21. alkyl acyl glycerophosphoethanolamine desaturase
   O2 + H+ + NADPH + 1-alkyl 2-acylglycerol 3-phosphoethanolamine → 2 H2O + NADP+ + 1-alkenyl 2-acylglycerol 3-phosphoethanolamine plasmalogen  (cytosol)

22. ethanolamine phosphotransferase, EC 2.7.8.1
   CDP-ethanolamine(1-) + diglyceride → H+ + CMP + phosphatidylethanolamine  (cytosol)
   Genes: CEPT1

23. Ethanolamine-phosphate phospho-lyase (deaminating) EC:4.2.3.2
   H2O + O-phosphonatoethanaminium(1-) → Ammonium + phosphate + acetaldehyde  (cytosol)
   Genes: ETNPPL
   Evidence: PMID 5498429

24. S-Adenosyl-L-methionine:ethanolamine-phosphate N-methyltransferase Glycerophospholipid metabolism EC:2.1.1.103
   S-Adenosyl-L-methionine + O-phosphonatoethanaminium(1-) ⇌ H+ + S-Adenosyl-L-homocysteine + N-methylethanolaminium phosphate(1-)  (cytosol)
   Evidence: PMID 2403362

25. Sphinganine-1-phosphate pamlmitaldehyde-lyase Sphingolipid metabolism EC:4.1.2.27
   O-phosphonatoethanaminium(1-) + hexadecanal → (2S,3R)-2-azaniumyl-3-hydroxyoctadecyl phosphate  (cytosol)
   Genes: SGPL1
   Evidence: PMID 11018465, 2061324, 5432798

26. RE3301, EC 3.1.4.4
   H2O + phosphatidylserine ⇌ H+ + phosphatidate(2-) + L-serine  (cytosol)
   Genes: PLD2
   Evidence: PMID 11182251

27. phosphatidate cytidylyltransferase, EC 2.7.7.41
   H+ + phosphatidate(2-) + CTP → Diphosphate + CDP-diacylglycerol(2-)  (cytosol)
   Genes: (CDS1) or (CDS2)
   Note: ER membrane - but on cytosolic surface NJ

28. phosphatidylinositol synthase (Homo sapiens), EC 2.7.8.11
   CDP-diacylglycerol(2-) + myo-inositol ⇌ H+ + CMP + 1-phosphatidyl-1D-myo-inositol(1-)  (cytosol)
   Genes: (CDIPT) or (CDIPT)
   Evidence: PMID 2425833
   Note: NJ - reversibility of enzyme found in lit by NCD

29. phosphatidylinositol 4-kinase, EC 2.7.1.67
   ATP + 1-phosphatidyl-1D-myo-inositol(1-) → ADP + H+ + 1-phosphatidyl-1D-myo-inositol 4-phosphate(3-)  (cytosol)
   Genes: (PI4KB) or (PI4K2A) or (PI4KA)
   Evidence: PMID 12324459, 164238, 8662589

30. phosphatidylinositol 4-phosphate 5-kinase, EC 2.7.1.68
   ATP + 1-phosphatidyl-1D-myo-inositol 4-phosphate(3-) → ADP + H+ + phosphatidylinositol 4,5-bisphosphate  (cytosol)
   Genes: (PIKFYVE) or (PIP4K2B) or (PIKFYVE) or (PIP4K2C) or (PIP5K1A) or (PIP5K1C) or (PIP5K1B) or (PIP4K2B) or (PIP4K2A) or (PIKFYVE)
   Evidence: PMID 164238, 7852364, 8841185, 8955136
   Note: Notice that contrary to some standards in texts, KEGG, etc, the Rtotal group accounts for the whole fatty acyl CoA (so the CHO only accounts for the core backbone), manner in which Rtotal was produced accounts for O and H balances. Formation of the Rtotal group (rxn flux)accounted for mass balance for CoA NJ changed EC from 2.7.1.149 (pail5p) to 2.7.1.68 (pail4p) - NCD

31. cardiolipin synthase (homo sapiens)
   CDP-diacylglycerol(2-) + phosphatidylglycerol(1-) → H+ + CMP + cardiolipin  (cytosol)
   Genes: CRLS1
   Evidence: PMID 10799718

32. phosphatidyl-CMP: glycerophosphate phosphatidyltransferase, EC 2.7.8.11
   CDP-diacylglycerol(2-) + Glycerol 3-phosphate → H+ + CMP + phosphatidyl glycerol phosphate  (cytosol)
   Genes: PGS1
   Evidence: PMID 10799718

33. Phosphatidylglycerol phosphate phosphatase (homo sapiens), EC 3.1.3.27
   H2O + phosphatidyl glycerol phosphate → phosphate + phosphatidylglycerol(1-)  (cytosol)
   Genes: PTPMT1
   Evidence: PMID 10799718

34. Diacylglycerol phosphate kinase (homo sapiens), EC 2.7.1.107
   ATP + diglyceride ⇌ ADP + H+ + phosphatidate(2-)  (cytosol)
   Genes: (DGKI) or (DGKB) or (DGKZ) or (DGKH) or (DGKG) or (DGKB) or (DGKZ) or (DGKD) or (DGKA) or (DGKH) or (DGKE) or (DGKZ) or (DGKB) or (DGKD) or (DGKQ)

35. choline phosphate cytididyltransferase, EC 2.7.7.15
   H+ + CTP + choline phosphate(1-) → Diphosphate + CDPcholine  (cytosol)
   Genes: (PCYT1A) or (PCYT1B)

36. choline phosphotransferase
   CDPcholine + diglyceride → H+ + CMP + Phosphatidylcholine  (cytosol)
   Genes: (CEPT1) or (CHPT1)

37. choline phosphatase, EC 3.1.4.4
   H2O + Phosphatidylcholine → H+ + phosphatidate(2-) + Choline  (cytosol)
   Genes: (PLD2) or (PLD1)
   Evidence: PMID 9395408, 9582313

38. phospholipase A2, EC 3.1.1.4
   H2O + Phosphatidylcholine → H+ + R total 2 position + lysophosphatidylcholine  (cytosol)
   Genes: (PLA2G6) or (PLA2G2A) or (PLA2G6) or (PLA2G3) or (PLA2G4A) or (PLA2G12A) or (PLA2G5) or (PLA2G2F) or (PLA2G4B) or (PLA2G4E)
   Evidence: PMID 9272153, 9417066
   Note: phosphatidyl choline degradation NJ

39. lysophospholipase
   H2O + lysophosphatidylcholine → H+ + R total + sn-Glycero-3-phosphocholine  (cytosol)
   Genes: (PLA2G4A) or (CLC) or (LGALS13)
   Evidence: PMID 9430701
   Note: phosphatidyl choline degradation NJ

40. Glycerophosphodiester phosphodiesterase (Glycerophosphocholine), EC 3.1.4.46
   H2O + sn-Glycero-3-phosphocholine → H+ + Choline + Glycerol 3-phosphate  (cytosol)

41. glycerol-3-phosphate dehydrogenase (NAD), EC 1.1.1.94
   NAD+ + Glycerol 3-phosphate ⇌ H+ + NADH + Dihydroxyacetone phosphate  (cytosol)
   Genes: GPD1
   Evidence: PMID 11385633, 7772607
   Note: NAD-specific; see also G3PD2

42. alkaline phosphatase, EC 3.1.3.1
   H2O + Dihydroxyacetone phosphate → phosphate + glycerone  (cytosol)
   Genes: (ALPI) or (ALPG) or (ALPL) or (ALPP)
   Evidence: PMID 3042787
   Note: added for staph (SAB)

43. RE2977, EC 1.1.1.2
   H+ + NADPH + O-alkylglycerone phosphate(2-) → NADP+ + 1-alkyl-sn-glycerol 3-phosphate(1-)  (cytosol)
   Genes: AKR1A1
   Evidence: PMID 3615425 Closed in the default model.

44. alkylglycerone phosphate synthase, EC 2.5.1.26
   acyl-dihydroxyacetone phosphate + hydroxy alkyl chain → H+ + 1-alkyldihydroxyacetone phosphate + R total  (peroxisome)
   Genes: AGPS

45. Choline O-acetyltransferase, EC 2.3.1.6
   Acetyl-CoA + Choline ⇌ acetylcholine + CoA  (nucleus)
   Genes: (CHAT) or (CHAT) or (CHAT) or (CHAT)
   Evidence: PMID 10861222

46. choline-phosphate cytidylyltransferase, EC 2.7.7.15
   H+ + CTP + N-Trimethyl-2-aminoethylphosphonate → Diphosphate + CMP-N-trimethyl-2-aminoethylphosphonate  (cytosol)
   Genes: (PCYT1B) or (PCYT1A)

47. Diacylglycerol phosphate kinase (homo sapiens), EC 2.7.1.107
   ATP + diglyceride ⇌ H+ + ADP + phosphatidate(2-)  (nucleus)
   Genes: (DGKZ) or (DGKI)

48. ethanolamine-phosphate cytidylyltransferase, EC 2.7.7.14
   H+ + CTP + (2-Aminoethyl)phosphonate → Diphosphate + CMP-2-aminoethylphosphonate  (cytosol)
   Genes: PCYT2

49. glycerol kinase, EC 2.7.1.30
   ATP + Glycerol → ADP + H+ + Glycerol 3-phosphate  (cytosol)
   Genes: (GK) or (GK2) or (GK) or (GK3)

50. glycerol kinase, EC 2.7.1.30
   ATP + Glycerol → H+ + ADP + Glycerol 3-phosphate  (mitochondrion)
   Genes: (GK) or (GK2) or (GK) or (GK3)
   Evidence: PMID 7987308

51. Platelet-activating factor acetylhydrolase, EC 3.1.1.47
   H2O + 1-alkyl 2-acteylglycerol 3-phosphocholine → H+ + acetate + 1-alkyl 2-lysoglycerol 3-phosphocholine  (extracellular space)
   Genes: PLA2G7
   Evidence: PMID 8675689

52. choline phosphatase, EC 3.1.4.4
   H2O + Phosphatidylcholine → H+ + Choline + phosphatidate(2-)  (Golgi apparatus)
   Genes: PLD1
   Evidence: PMID 11481335, 8530346

53. RE3301, EC 3.1.4.4
   H2O + phosphatidylserine ⇌ H+ + phosphatidate(2-) + L-serine  (Golgi apparatus)
   Genes: PLD1
   Evidence: PMID 11182251

54. phospholipase A2, EC 3.1.1.4
   H2O + Phosphatidylcholine → H+ + lysophosphatidylcholine + R total 2 position  (extracellular space)
   Genes: (PLA2G5) or (PLA2G1B) or (PLA2G12A) or (PLA2G2F) or (PLA2G2D) or (PLA2G2A) or (PLA2G10) or (PLA2G2E)
   Evidence: PMID 10455175, 10681567, 11031251, 11112443, 8300559, 9188469, 9272153, 9886417
   Note: phosphatidyl choline degradation NJ

55. Phosphatidylserine decarboxylase, EC 4.1.1.65
   H+ + phosphatidylserine → CO2 + phosphatidylethanolamine  (mitochondrion)
   Genes: PISD
   Evidence: PMID 15052331, 9370338
   Note: modified from TV version for hs NJ

56. phosphatidylethanolamine N-methyltransferase, EC 2.1.1.17
   3 S-Adenosyl-L-methionine + phosphatidylethanolamine → 3 H+ + 3 S-Adenosyl-L-homocysteine + Phosphatidylcholine  (mitochondrion)
   Genes: (PEMT) or (PEMT) or (PEMT)
   Evidence: PMID 9989271
   Note: for human Catalyzes three sequential methylation of phosphatidylethanolamine (PE) by AdoMet, thus producing phosphatidylcholine (PC). [Swiss-prot] NJ

57. choline phosphatase, EC 3.1.4.4
   H2O + Phosphatidylcholine → H+ + phosphatidate(2-) + Choline  (mitochondrion)
   Genes: PLD1
   Evidence: PMID 11481335, 8530346

58. phosphatidate cytidylyltransferase, EC 2.7.7.41
   H+ + CTP + phosphatidate(2-) → Diphosphate + CDP-diacylglycerol(2-)  (mitochondrion)
   Genes: (CDS1) or (CDS2)
   Note: inner mitochondrial membrane NJ

59. Glycerol:NADP+ oxidoreductase Glycerolipid metabolism EC:1.1.1.2 EC:1.1.1.72
   NADP+ + Glycerol ⇌ H+ + NADPH + D-Glyceraldehyde  (cytosol)
   Genes: AKR1B1 or AKR1A1
   Evidence: PMID 11716357, 6753936, 6815419, 8916913, 9693960

60. RE0066, EC 2.1.1.17
   S-Adenosyl-L-methionine + Phosphatidyl-N-methylethanolamine → 2 H+ + S-Adenosyl-L-homocysteine + Phosphatidyl-N-dimethylethanolamine  (cytosol)
   Evidence: PMID 12431977
   Note: IT - BiGG equivalent to C04308 is ptd2meeta_SC which has a yeast specific formula

61. RE3511, EC 2.1.1.17
   S-Adenosyl-L-methionine + Phosphatidyl-N-dimethylethanolamine → S-Adenosyl-L-homocysteine + Phosphatidylcholine  (cytosol)
   Evidence: PMID 12431977
   Note: IT - BiGG equivalent to C04308 is ptd2meeta_SC which has a yeast specific formula

62. RE0066, EC 2.1.1.17
   S-Adenosyl-L-methionine + Phosphatidyl-N-methylethanolamine → 2 H+ + S-Adenosyl-L-homocysteine + Phosphatidyl-N-dimethylethanolamine  (mitochondrion)
   Genes: PEMT
   Evidence: PMID 12431977
   Note: IT - BiGG equivalent to C04308 is ptd2meeta_SC which has a yeast specific formula

63. RE3511, EC 2.1.1.17
   S-Adenosyl-L-methionine + Phosphatidyl-N-dimethylethanolamine → S-Adenosyl-L-homocysteine + Phosphatidylcholine  (mitochondrion)
   Genes: PEMT
   Evidence: PMID 12431977
   Note: IT - BiGG equivalent to C04308 is ptd2meeta_SC which has a yeast specific formula

64. RE0066, EC 2.1.1.17
   S-Adenosyl-L-methionine + Phosphatidyl-N-methylethanolamine → S-Adenosyl-L-homocysteine + 2 H+ + Phosphatidyl-N-dimethylethanolamine  (endoplasmic reticulum)
   Genes: PEMT
   Evidence: PMID 12431977
   Note: IT - BiGG equivalent to C04308 is ptd2meeta_SC which has a yeast specific formula

65. RE3511, EC 2.1.1.17
   S-Adenosyl-L-methionine + Phosphatidyl-N-dimethylethanolamine → S-Adenosyl-L-homocysteine + Phosphatidylcholine  (endoplasmic reticulum)
   Genes: PEMT
   Evidence: PMID 12431977
   Note: IT - BiGG equivalent to C04308 is ptd2meeta_SC which has a yeast specific formula

66. choline phosphatase, EC 3.1.4.4
   H2O + Phosphatidylcholine → H+ + Choline + phosphatidate(2-)  (endoplasmic reticulum)
   Genes: PLD1
   Evidence: PMID 11481335, 8530346

67. RE3301, EC 3.1.4.4
   H2O + phosphatidylserine ⇌ H+ + phosphatidate(2-) + L-serine  (endoplasmic reticulum)
   Genes: PLD1
   Evidence: PMID 11182251

68. RE2911, EC 1.1.1.2
   H+ + NADPH + 1-acylglycerone 3-phosphate(2-) → NADP+ + 1-acyl-sn-glycerol 3-phosphate(2-)  (cytosol)
   Genes: AKR1A1
   Evidence: PMID 7669785
   Note: IT - BiGG equivalent to C03372 is 1agly3p_SC which has a yeast specific formula, 1ddecg3p is assumed to be 1-Acyl-sn-glycerol 3-phosphate (n-C12:0) Closed in the default model.

69. RE3267, EC 2.7.8.2
   CDP-ethanolamine(1-) + 1,2-Diacyl-sn-glycerol (didodecanoyl, n-C12:0) → H+ + CMP + phosphatidylethanolamine  (extracellular space)
   Evidence: PMID 10191259, 12221122 Closed in the default model.

70. RE3267, EC 2.7.8.2
   CDP-ethanolamine(1-) + 1,2-Diacyl-sn-glycerol (didodecanoyl, n-C12:0) → H+ + CMP + phosphatidylethanolamine  (Golgi apparatus)
   Genes: CHPT1
   Evidence: PMID 10191259, 12221122 Closed in the default model.

71. RE3267, EC 2.7.8.2
   CDP-ethanolamine(1-) + 1,2-Diacyl-sn-glycerol (didodecanoyl, n-C12:0) → H+ + CMP + phosphatidylethanolamine  (mitochondrion)
   Evidence: PMID 10191259, 12221122 Closed in the default model.

72. RE3267, EC 2.7.8.2
   CDP-ethanolamine(1-) + 1,2-Diacyl-sn-glycerol (didodecanoyl, n-C12:0) → H+ + CMP + phosphatidylethanolamine  (nucleus)
   Genes: CEPT1
   Evidence: PMID 10191259, 12221122 Closed in the default model.

73. RE3267, EC 2.7.8.2
   CDP-ethanolamine(1-) + 1,2-Diacyl-sn-glycerol (didodecanoyl, n-C12:0) → H+ + phosphatidylethanolamine + CMP  (endoplasmic reticulum)
   Genes: (CEPT1) or (SELENOI)
   Evidence: PMID 10191259, 12221122 Closed in the default model.

74. phosphatidylethanolamine N-methyltransferase, EC 2.1.1.17
   3 S-Adenosyl-L-methionine + phosphatidylethanolamine → 3 S-Adenosyl-L-homocysteine + 3 H+ + Phosphatidylcholine  (endoplasmic reticulum)
   Genes: (PEMT) or (PEMT) or (PEMT)
   Evidence: PMID 9989271
   Note: for human Catalyzes three sequential methylation of phosphatidylethanolamine (PE) by AdoMet, thus producing phosphatidylcholine (PC). [Swiss-Prot] NJ

Genes: ACHE, AGPS, ALPI, ALPG, ALPL, ALPP, CDIPT, CDS1, CDS2, CEPT1, CHPT1, CHAT, PHOSPHO1, PCYT1A, PCYT1B, CHKB, CHKA, CRLS1, DGKI, DGKB, DGKZ, DGKH, DGKG, DGKD, DGKA, DGKE, DGKQ, PCYT2, ETNK1, ETNK2, GPD1, GK, GK2, GK3, PLA2G4A, CLC, LGALS13, PAFAH2, PAFAH1B2, PAFAH1B3, PAFAH1B1, PLA2G7, PLD2, PLD1, PEMT, PTPMT1, PGS1, PIKFYVE, PIP4K2B, PIP4K2C, PIP5K1A, PIP5K1C, PIP5K1B, PIP4K2A, PI4KB, PI4K2A, PI4KA, PLA2G6, PLA2G2A, PLA2G3, PLA2G12A, PLA2G5, PLA2G2F, PLA2G4B, PLA2G4E, PLA2G1B, PLA2G2D, PLA2G10, PLA2G2E, PISD, PTDSS1, PTDSS2, ETNPPL, AKR1B1, AKR1A1, SGPL1, SELENOI